Pathway figure: C–H borylations via the HAT pathway
Paper: PMC12771787
